Zymosterol biosynthesis in Debaryomyces hansenii (strain ATCC 36239 / CBS 767 / BCRC 21394 / JCM 1990 / NBRC 0083 / IGC 2968) (Yeast) (Torulaspora hansenii)

Class: Steroid biosynthesis

Sub-pathway: zymosterol from lanosterol
Step 5 of 6: 3-keto-steroid reductase, gene ERG27 (DEHA2E20130g), UniProt Q6BNP0, EC 1.1.1.270
  a 3beta-hydroxysteroid + NADP(+) = a 3-oxosteroid + NADPH + H(+) [RHEA:34787]
  Function: Responsible for the reduction of the keto group on the C-3 of sterols.
